Enzyme: protein-serine/threonine phosphatase
EC 3.1.3.16
Class: Hydrolases > Acting on ester bonds > Phosphoric-monoester hydrolases
Systematic name: protein-serine/threonine-phosphate phosphohydrolase
Also called: phosphoprotein phosphatase (ambiguous); protein phosphatase-1; protein phosphatase-2A; protein phosphatase-2B; protein phosphatase-2C; protein D phosphatase; phosphospectrin phosphatase; casein phosphatase; Aspergillus awamori acid protein phosphatase; calcineurin; phosphatase 2A; phosphatase 2B; phosphatase II; phosphatase IB; phosphatase C-II; polycation modulated (PCM-) phosphatase; phosphopyruvate dehydrogenase phosphatase; phosphatase SP; branched-chain alpha-keto acid dehydrogenase phosphatase; BCKDH phosphatase; 3-hydroxy 3-methylglutaryl coenzymeA reductase phosphatase; HMG-CoA reductase phosphatase; phosphatase H-II; phosphatase III; phosphatase I; protein phosphatase; phosphatase IV; phosphoprotein phosphohydrolase

[Reaction]
[a protein]-serine/threonine phosphate + H2O = [a protein]-serine/threonine + phosphate

[Reactions in KEGG]
Phosphoprotein + H2O <=> Protein + Orthophosphate (R00164)

[Substrates]
[a protein]-serine/threonine phosphate; H2O

[Products]
[a protein]-serine/threonine; phosphate

[Pathways]
PD-L1 expression and PD-1 checkpoint pathway in cancer (map05235)

[Comment]
A group of enzymes removing the serine- or threonine-bound phosphate group from a wide range of phosphoproteins, including a number of enzymes that have been phosphorylated under the action of a kinase (cf. EC 3.1.3.48 protein-tyrosine-phosphatase). The spleen enzyme also acts on phenolic phosphates and phosphamides (cf. EC 3.9.1.1, phosphoamidase).

[Orthologs]
protein phosphatase PTC1 (PTC1, K19704): budding yeast PTC1
integrin-linked kinase-associated serine/threonine phosphatase 2C (ILKAP, K17500): human ILKAP; Arabidopsis AT1G18030
dual specificity phosphatase 12 (DUSP12, YVH1, K14819): human DUSP12; budding yeast YVH1; Arabidopsis AT4G18593
protein phosphatase 1N (PPM1N, K19790): human PPM1N
CTD nuclear envelope phosphatase 1 (CTDNEP1, DULLARD, K17617): human CTDNEP1; budding yeast NEM1
serine/threonine protein phosphatase Stp1 (stp1, pppA, K11915)
serine/threonine-protein phosphatase 2B catalytic subunit (PPP3C, CNA, K04348): human PPP3CA, PPP3CB, PPP3CC; budding yeast CNA1, CMP2
dual specificity protein phosphatase 3 (DUSP3, VHR, K17614): human DUSP3
cyclin-dependent kinase inhibitor 3 (CDKN3, KAP, K14167): human CDKN3
RNA polymerase II subunit A C-terminal domain phosphatase SSU72 (SSU72, K15544): human SSU72L6, SSU72L3, SSU72L5, SSU72, SSU72L2, SSU72L1, SSU72L4; budding yeast SSU72; Arabidopsis AT1G73820
protein phosphatase 1H (PPM1H, ARHCL1, K17503): human PPM1H
protein phosphatase PTC7 (PTC7, PPTC7, K17508): human PPTC7; budding yeast PTC7; Arabidopsis PBCP, AT4G16580, AT5G66720
protein phosphatase PTC2/3 (PTC2_3, K14803): budding yeast PTC3, PTC2; Arabidopsis AT1G48040, DBP1, PP2CG1, AT2G34740, AT3G17250, AT3G51470, AT3G62260
dual specificity protein phosphatase 1 (DUSP1, K21278): human DUSP1
protein phosphatase PTC4 (PTC4, K19705): budding yeast PTC4
protein phosphatase (K01090): Arabidopsis BSL2, BSL3, BSL1, KAPP
protein phosphatase 1F (PPM1F, POPX2, K17502): human PPM1F
serine/threonine-protein phosphatase PP1-1 (SIT4, PPH1, K15427): budding yeast SIT4
PPM family protein phosphatase (prpC, phpP, K20074)
cell division cycle 14 (CDC14, K06639): human CDC14C, CDC14B, CDC14A; budding yeast CDC14
dual specificity protein phosphatase 9 (DUSP9, MKP4, K18498): human DUSP9
serine/threonine-protein phosphatase PPG1 (PPG1, K17615): budding yeast PPG1
protein phosphatase 1D (PPM1D, WIP1, K10147): human PPM1D
protein phosphatase (PP2CHN, K23534)
serine/threonine-protein phosphatase 6 catalytic subunit (PPP6C, K15498): human PPP6C; Arabidopsis FYPP1, FYPP3
serine/threonine-protein phosphatase BSU1 (BSU1, K14501): Arabidopsis BSU1
plant PP2C phosphatase (PP2C, K28965): Arabidopsis AT1G03590, AT1G07160, PLL5, AT1G16220, PAPP2C, AT1G34750, AT1G43900, AT1G48040, AT1G67820, AT1G78200, PIA1, AT2G25070, DBP1, PLL4, AT2G30020, PBCP, PP2CG1, AT2G34740, PLL1, PP2C5, POL, AT3G02750, AT3G05640, PLL3, AT3G12620, AT3G15260, AT3G16560, AT3G17090, AT3G17250, AT3G23360, AT3G51370, AT3G51470, AT3G55050, AT3G62260, PP2C52, AT4G16580, TAP38, AT4G28400, WIN2, AT4G31860, AT4G32950, AT4G33920, AT4G38520, AT5G01700, PLL2, AT5G02760, AT5G06750, AT5G10740, KAPP, AT5G24940, AT5G26010, AT5G27930, PP2C74, AT5G53140, AT5G66080, AT5G66720
serine/threonine-protein phosphatase 5 (PPP5C, K04460): human PPP5C; budding yeast PPT1; Arabidopsis PP5.2, AT5G10900, PP7
serine/threonine protein phosphatase 2 (pphB, K07314): E. coli pphB
protein phosphatase 1A (PPM1A, PP2CA, K04457): human PPM1A; Arabidopsis TAP38
protein phosphatase 1B (PPM1B, PP2CB, K04461): human PPM1B
phosphatidylinositol-3,4,5-trisphosphate 3-phosphatase and dual-specificity protein phosphatase PTEN (PTEN, K01110): human PTEN; budding yeast TEP1; Arabidopsis PEN2, PEN3, PTEN1
ubiquitin-like domain-containing CTD phosphatase 1 (UBLCP1, K17618): human UBLCP1; Arabidopsis AT4G06599
protein phosphatase 1J (PPM1J, PP2CZ, K17504): human PPM1J
RNA polymerase II-associated protein 2 (RPAP2, K20827): human RPAP2; budding yeast RTR2, RTR1; Arabidopsis AT5G26760
atypical dual specificity phosphatase (K14165): human DUSP14, PTPMT1, 124907782, DUSP15, DUSP13A, DUSP19, DUSP18, DUSP28, DUSP29, DUSP13B, DUSP23, DUSP22, DUSP21, DUSP26, EPM2A, DUSP11, STYXL2; Arabidopsis PHS1
protein phosphatase 1M (PPM1M, PP2CE, K17507): human PPM1M
dual specificity protein phosphatase 1B (MKP2, K20551): Arabidopsis MKP2
serine/threonine-protein phosphatase 2A catalytic subunit (PPP2C, K04382): human PPP2CA, PPP2CB; budding yeast PPH21, PPH22; Arabidopsis PP2A-2, PP2A-1, PP2A, PP2A-3, PP2A-4
carboxy-terminal domain RNA polymerase II polypeptide A small phosphatase (CTDSP, K15731): human CTDSP2, CTDSPL, CTDSP1; budding yeast PSR1, PSR2; Arabidopsis AT1G29770, AT1G29780, AT3G55960, AT5G45700
serine/threonine-protein phosphatase with EF-hands (PPEF, PPP7C, K13807): human PPEF2, PPEF1
protein phosphatase 1K (PPM1K, PP2CM, K17505): human PPM1K
protein phosphatase PTC6 (PTC6, AUP1, K19708): budding yeast PTC6
RNA polymerase II C-terminal domain phosphatase-like 3/4 (CPL3_4, K18999): Arabidopsis AT1G20320, AT1G43600, CPL3, AT5G54210, CPL4
serine/threonine-protein phosphatase PGAM5 (PGAM5, K15637): human PGAM5
serine/threonine protein phosphatase 1 (pphA, K07313): E. coli pphA
stage II sporulation protein E (spoIIE, K06382)
RNA polymerase II C-terminal domain phosphatase-like 1/2 (CPL1_2, K18998): Arabidopsis CPL1, CPL2
protein phosphatase 2C (PP2C, K14497): Arabidopsis HAI2, HAB2, HAB1, HAI3, PP2CA, ABI1, AHG1, ABI2, HAI1
PH domain and leucine-rich repeat-containing protein phosphatase (PHLPP, K16340): human PHLPP2, PHLPP1
serine/threonine-protein phosphatase 4 catalytic subunit (PPP4C, K15423): human PPP4C; budding yeast PPH3; Arabidopsis PPX1, PPX2
serine/threonine-protein phosphatase PP1 catalytic subunit (PPP1C, K06269): human PPP1CA, PPP1CB, PPP1CC; budding yeast PPZ2, GLC7, PPZ1, PPQ1; Arabidopsis TOPP3, TOPP1, TOPP4, TOPP9, TOPP5, TOPP7, TOPP8, TOPP6, TOPP2
RNA polymerase II subunit A C-terminal domain phosphatase (CTDP1, FCP1, K15732): human CTDP1; budding yeast FCP1
serine/threonine-protein phosphatase CPPED1 (CPPED1, K21814): human CPPED1
dual specificity protein phosphatase 10 (DUSP10, K20216): human DUSP10
dual specificity protein phosphatase 6 (DUSP6, K21946): human DUSP6
protein phosphatase 1L (PPM1L, PP2CE, K17506): human PPM1L; Arabidopsis PAPP2C, AT1G34750, AT1G43900, AT1G78200, PIA1, AT3G15260, AT4G28400, WIN2, AT5G10740, AT5G24940, AT5G53140
protein phosphatase slingshot (SSH, K05766): human SSH1, SSH3, SSH2
protein phosphatase 1G (PPM1G, PP2CG, K17499): human PPM1G; Arabidopsis AT2G25070, AT4G31860
dual specificity protein phosphatase (DUSP2S, MKP, K04459): human DUSP14, DUSP10, DUSP1, DUSP2, DUSP3, DUSP4, DUSP5, DUSP6, DUSP7, DUSP8, DUSP9, DUSP22, DUSP16; budding yeast PPS1; Arabidopsis IBR5
protein phosphatase 1E (PPM1E, POPX1, K17501): human PPM1E

[History]
EC 3.1.3.16 created 1961, modified 1989, modified 2013

[References]
Deutscher J et al. Streptococcal phosphoenolpyruvate: sugar phosphotransferase system: purification and characterization of a phosphoprotein phosphatase which hydrolyzes the phosphoryl bond in seryl-phosphorylated histidine-containing protein. J Bacteriol 163:1203-9 (1985) PMID:2993239
Ingebritsen TS and Cohen P. The protein phosphatases involved in cellular regulation. 1. Classification and substrate specificities. Eur J Biochem 132:255-61 (1983) PMID:6301824
SUNDARARAJAN TA and SARMA PS. Substrate specificity of phosphoprotein phosphatase from spleen. Biochem J 71:537-44 (1959) PMID:13638262
Tonks NK and Cohen P. The protein phosphatases involved in cellular regulation. Identification of the inhibitor-2 phosphatases in rabbit skeletal muscle. Eur J Biochem 145:65-70 (1984) PMID:6092084
